arabinan degradation locus of Bacteroides cellulosilyticus (PUL0532)
============================================================

Experimentally studied polysaccharide utilization locus (dbCAN-PUL).
Substrate: arabinan
Direction: degradation
Organism: Bacteroides cellulosilyticus
Genome: CP012801.1, 925123-954278
Loci: BcellWH2_00920-BcellWH2_00935
Evidence: RNA-Seq
PMID: 23976882
CAZyme families: GH146,GH43_4,GH51_1,GH51_2
Paper: Effects of diet on resource utilization by a model human gut microbiota containing Bacteroides cellulosilyticus WH2, a symbiont with an extensive glycobiome. 23976882, PLoS Biol. 2013;11(8):e1001637. doi: 10.1371/journal.pbio.1001637. Epub 2013 Aug 20.

The human gut microbiota is an important metabolic organ, yet little is known about how its individual species interact, establish dominant positions, and respond to changes in environmental factors such as diet. In this study, gnotobiotic mice were colonized with an artificial microbiota comprising 12 sequenced human gut bacterial species and fed oscillating diets of disparate composition. Rapid, reproducible, and reversible changes in the structure of this assemblage were observed. Time-series microbial RNA-Seq analyses revealed staggered functional responses to diet shifts throughout the assemblage that were heavily focused on carbohydrate and amino acid metabolism. High-resolution shotgun metaproteomics confirmed many of these responses at a protein level. One member, Bacteroides cellulosilyticus WH2, proved exceptionally fit regardless of diet. Its genome encoded more carbohydrate active enzymes than any previously sequenced member of the Bacteroidetes. Transcriptional profiling indicated that B. cellulosilyticus WH2 is an adaptive forager that tailors its versatile carbohydrate utilization strategy to available dietary polysaccharides, with a strong emphasis on plant-derived xylans abundant in dietary staples like cereal grains. Two highly expressed, diet-specific polysaccharide utilization loci (PULs) in B. cellulosilyticus WH2 were identified, one with characteristics of xylan utilization systems. Introduction of a B. cellulosilyticus WH2 library comprising >90,000 isogenic transposon mutants into gnotobiotic mice, along with the other artificial community members, confirmed that these loci represent critical diet-specific fitness determinants. Carbohydrates that trigger dramatic increases in expression of these two loci and many of the organism's 111 other predicted PULs were identified by RNA-Seq during in vitro growth on 31 distinct carbohydrate substrates, allowing us to better interpret in vivo RNA-Seq and proteomics data. These results offer insight into how gut microbes adapt to dietary perturbations at both a community level and from the perspective of a well-adapted symbiont with exceptional saccharolytic capabilities, and illustrate the value of artificial communities.

Genes in order:

BcellWH2_00920, 1-204 (-): hypothetical protein
BcellWH2_00921, 210-2168 (-): CAZyme, GH51_2
BcellWH2_00922, 2219-3706 (-): CAZyme, GH43_4
BcellWH2_00923 (tmoS_2), 3827-8149 (+): transcription factor, HTH_AraC,HTH_AraC,DBD-SUPERFAMILY + 0035607
BcellWH2_00924, 8545-11739 (+): transporter, TC 1.B.14.6.1
BcellWH2_00925, 11779-13530 (+): SusD family protein
BcellWH2_00926, 13560-15353 (+): hypothetical protein
BcellWH2_00927 (abn-ts_1), 15435-17330 (+): CAZyme, GH43_4
BcellWH2_00928 (mro_2), 17499-18638 (+): Aldose 1-epimerase precursor
BcellWH2_00929 (sglT_1), 18664-20358 (+): transporter, TC 2.A.21.3.19
BcellWH2_00930, 20457-21137 (+): signal transduction protein, NUDIX
BcellWH2_00931 (ulaF), 21141-21824 (+): L-ribulose-5-phosphate 4-epimerase UlaF
BcellWH2_00932 (araA), 21867-23375 (+): L-arabinose isomerase
BcellWH2_00933 (xylB_1), 23378-24976 (+): Xylulose kinase
BcellWH2_00934 (hypBA1_1), 25229-27577 (+): CAZyme, GH146
BcellWH2_00935 (abf2), 27612-29156 (+): CAZyme, GH51_1
BcellWH2_00936, 29033-29156 (-): hypothetical protein